Reaction: UDP (MNXM1102128) + N-Acetyl-D-glucosaminyl-1,6-beta-D-galactosyl-1,4-N-acetyl-beta-D-glucosaminyl-1,3-beta-D-galactosyl-1,4-beta-D-glucosylceramide (MNXM736735) = UDP-N-acetyl-alpha-D-glucosamine (MNXM1104529) + D-Galactosyl-1,4-N-acetyl-beta-D-glucosaminyl-1,3-beta-D-galactosyl- 1,4-beta-D-glucosylceramide (MNXM91545)
Not balanced or not checked.
Compounds:
- UDP (MNXM1102128; chebi:58223), C9H11N2O12P2, charge -3, SMILES O=C1C=CN([C@@H]2O[C@H](COP(=O)([O-])OP(=O)([O-])[O-])[C@@H](O)[C@H]2O)C(=O)N1
- N-Acetyl-D-glucosaminyl-1,6-beta-D-galactosyl-1,4-N-acetyl-beta-D-glucosaminyl-1,3-beta-D-galactosyl-1,4-beta-D-glucosylceramide (MNXM736735; keggC:C04939), C53H92N3O28*, charge 0, SMILES [*]C(=O)NC(CO[C@@H]1O[C@H](CO)[C@@H](O[C@@H]2O[C@H](CO)[C@H](O)[C@H](O[C@@H]3O[C@H](CO)[C@@H](O[C@@H]4O[C@H](CO[C@@H]5O[C@H](CO)[C@@H](O)[C@H](O)[C@H]5NC(C)=O)[C@H](O)[C@H](O)[C@H]4O)[C@H](O)[C@H]3NC(C)=O)[C@H]2O)[C@H](O)[C@H]1O)C(O)/C=C/CCCCCCCCCCCCC
- UDP-N-acetyl-alpha-D-glucosamine (MNXM1104529; chebi:57705), C17H25N3O17P2, charge -2, SMILES CC(=O)N[C@H]1[C@@H](OP(=O)([O-])OP(=O)([O-])OC[C@H]2O[C@@H](N3C=CC(=O)NC3=O)[C@H](O)[C@@H]2O)O[C@H](CO)[C@@H](O)[C@@H]1O
- D-Galactosyl-1,4-N-acetyl-beta-D-glucosaminyl-1,3-beta-D-galactosyl- 1,4-beta-D-glucosylceramide (MNXM91545; seedM:cpd02994), C45H79N2O23*, charge 0, SMILES [*]C(=O)N[C@@H](CO[C@@H]1O[C@H](CO)[C@@H](O[C@@H]2O[C@H](CO)[C@H](O)[C@H](O[C@@H]3O[C@H](CO)[C@@H](O[C@@H]4O[C@H](CO)[C@H](O)[C@H](O)[C@H]4O)[C@H](O)[C@H]3NC(C)=O)[C@H]2O)[C@H](O)[C@H]1O)[C@H](O)/C=C/CCCCCCCCCCCCC

The same reaction in each source database:
- ModelSEED: UDP-N-acetylglucosamine + D-Galactosyl-1,4-N-acetyl-beta-D-glucosaminyl-1,3-beta-D-galactosyl- 1,4-beta-D-glucosylceramide = UDP + N-Acetyl-D-glucosaminyl-1,6-beta-D-galactosyl-1,4-N-acetyl-beta-D- glucosaminyl-1,3-beta-D-galactosyl-1,4-beta-D-glucosylceramide

Names: UDP-N-acetyl-D-glucosamine:D-galactosyl-1,4-N-acetyl-beta-D-glucosaminyl-1,3-beta-D-galactosyl-1,4-beta-D-glucosylceramide beta-1,6-N-acetylglucosaminyltransferase; R04654; UDP-N-acetyl-D-glucosamine:D-galactosyl-1,4-N-acetyl-beta-D-; beta-1,6-N-acetylglucosaminyltransferase; glucosaminyl-1,3-beta-D-galactosyl-1,4-beta-D-glucosylceramide
EC numbers: 2.4.1.163 (Transferred entry: 2.4.1.149); 2.4.1.164 (Transferred entry: 2.4.1.150)
Source identifiers: ModelSEED rxn03179
MetaNetX MNXR134457
